2-phospho-L-lactate transferase
EC 2.7.8.28
Class: Transferases > Transferring phosphorus-containing groups > Transferases for other substituted phosphate groups
Systematic name: (2S)-lactyl-2-diphospho-5'-guanosine:7,8-didemethyl-8-hydroxy-5-deazariboflavin 2-phospho-L-lactate transferase
Also called: cofD (gene name); fbiA (gene name); LPPG:Fo 2-phospho-L-lactate transferase; LPPG:7,8-didemethyl-8-hydroxy-5-deazariboflavin 2-phospho-L-lactate transferase; lactyl-2-diphospho-(5')guanosine:Fo 2-phospho-L-lactate transferase

Reaction
  (1) (2S)-lactyl-2-diphospho-5'-guanosine + 7,8-didemethyl-8-hydroxy-5-deazariboflavin = GMP + factor 420-0
  (2) enolpyruvoyl-2-diphospho-5'-guanosine + 7,8-didemethyl-8-hydroxy-5-deazariboflavin = GMP + dehydro factor 420-0
  (3) 3-[(R)-glyceryl]-diphospho-5'-guanosine + 7,8-didemethyl-8-hydroxy-5-deazariboflavin = GMP + 3PG-factor 420-0

Reactions in KEGG
  7,8-Didemethyl-8-hydroxy-5-deazariboflavin + (2S)-Lactyl-2-diphospho-5'-guanosine <=> Coenzyme F420-0 + GMP (R09398)
  Enolpyruvoyl-2-diphospho-5'-guanosine + 7,8-Didemethyl-8-hydroxy-5-deazariboflavin <=> GMP + Dehydro coenzyme F420-0 (R12648)
  3-(D-Glyceryl)-diphospho-5'-guanosine + 7,8-Didemethyl-8-hydroxy-5-deazariboflavin <=> GMP + 3PG-factor 420-0 (R12649)

Substrates
  (2S)-lactyl-2-diphospho-5'-guanosine; 7,8-didemethyl-8-hydroxy-5-deazariboflavin; enolpyruvoyl-2-diphospho-5'-guanosine; 3-[(R)-glyceryl]-diphospho-5'-guanosine

Products
  GMP; factor 420-0; dehydro factor 420-0; 3PG-factor 420-0

Pathways
  Methane metabolism (map00680)
  Metabolic pathways (map01100)
  Microbial metabolism in diverse environments (map01120)

Comment
  This enzyme is involved in the biosynthesis of factor 420, a redox-active cofactor, in methanogenic archaea and certain bacteria. The specific reaction catalysed in vivo is determined by the availability of substrate, which in turn is determined by the enzyme present in the organism - EC 2.7.7.68, 2-phospho-L-lactate guanylyltransferase, EC 2.7.7.105, phosphoenolpyruvate guanylyltransferase, or EC 2.7.7.106, 3-phospho-D-glycerate guanylyltransferase.

Orthologs
  LPPG:FO 2-phospho-L-lactate transferase (cofD, K11212)

History
  EC 2.7.8.28 created 2010, modified 2020

References
  Graupner M et al. Characterization of the 2-phospho-L-lactate transferase enzyme involved in coenzyme F(420) biosynthesis in Methanococcus jannaschii. Biochemistry 41:3754-61 (2002) PMID:11888293
  Forouhar F et al. Molecular insights into the biosynthesis of the F420 coenzyme. J Biol Chem 283:11832-40 (2008) PMID:18252724
  Braga D et al. Metabolic Pathway Rerouting in Paraburkholderia rhizoxinica Evolved Long-Overlooked Derivatives of Coenzyme F420. ACS Chem Biol 14:2088-2094 (2019) PMID:31469543
